Compound: Justicidin B
KEGG compound C10636

[Properties]
  Formula: C21H16O6
  Exact mass: 364.0947
  Mol weight: 364.35

[Classification]
  Phytochemical compounds > Phenylpropanoids > Lignans > Lignans

[Cross-references]
  CAS: 17951-19-8
  PubChem: 12819
  KNApSAcK: C00000701
  NIKKAJI: J13.813D
